# C1a-C1a:C1z+*-*+C2c:*-*; C1x-C1b:C1z+*-*+C2b:C1x-C1b; C1x-C1b:C1z+*-*+C2b:C2x-C1b; C1x-C2b:C1y+*-*+C1b:C1z-C2c; C1y-C2b:C1x+C1z+*-*+*+C1b:C1z-C2c; C1y-C2b:C1z-*:C1x+C1z-C1b+C2c; C1y-C2b:C1z-*:C1x+C1z-C1b+C2c; C1z-C1z:C1y+*-*+O2x:C1a+C1a+C1y-C1a+C1a+C1y; C1z-C2b:C1a+C1y-*+*:C1x+C2y-C1b+C2c; C1z-C2c:C1x-*:C1a+C1a+C1x-C1a+C1a+C2b; C1z-C2c:C1x-*:C1a+C1x+C1y-C1a+C1b+C2b; C1z-C2c:C1y-*:C1a+C1x+C1y-C1a+C1b+C2b; C1z-C2c:C2y-*:C1a+C1x+C1y-C1a+C1b+C2b; C2x-C1b:*-*:C1x+C2y-C1b+C2c; C2y-C2c:C1z+*-*+C1a:C1z+C2x-C2b+C1b; O1a-O2x:*-C1z:C1y-C1y
KEGG reaction class RC02632 (atom-type changes at the reaction centre, the different atoms and the matched atoms)

Substrate-product pairs
* (S)-2,3-Epoxysqualene / Taraxerol

Reactions
* (S)-2,3-Epoxysqualene <=> Taraxerol (R09476)
